EC 2.3.1.1: amino-acid N-acetyltransferase (BRENDA) (part 3 of 4)
Reaction: acetyl-CoA + L-glutamate = CoA + N-acetyl-L-glutamate

Variants (continued):
- report of 21 mutations that cause NAGS deficiency. A total of 10 disease-causing mutations are associated with acute neonatal hyperammonemia. The remaining mutations are found in patients with late onset disease. Residual enzymatic activities are included in this report and the deleterious effects of eight mutations are confirmed by expression studies; Homo sapiens [Caldovic 2007]
- S387A (the mutant shows reduced activity compared to the wild type enzyme); Maricaulis maris [Zhao 2013a]
- S410P (mutant enzymes from patients with NAGS missense mutations are overexpressed in Escherichia coli NK5992. All mutated proteins show severe decrease in enzyme activity providing evidence for the disease-causing nature of the mutations); Homo sapiens [Schmidt 2005]
- S410P (naturally occurring mutation of an algerian patient suffering hyperammonemia, reconstruction of the mutation by site-directed mutagenesis, mutant enzyme shows over 95% reduced activity compared to the wild-type enzyme); Homo sapiens [Schmidt 2005]
- S410P mutations that causes NAGS deficiency, neonatal onset of disease; Homo sapiens [Caldovic 2007]
- S54N (arginine feedback resistant mutant enzyme); Escherichia coli [Rajagopal 1998]
- T431I mutations that causes NAGS deficiency, late onset of disease; Homo sapiens [Caldovic 2007]
- V173E mutations that causes NAGS deficiency, late onset of disease; Homo sapiens [Caldovic 2007]
- V312I (point mutation); Neisseria gonorrhoeae [Shi 2008]
- V350I mutations that causes NAGS deficiency, late onset of disease; Homo sapiens [Caldovic 2007]
- V358A (mutation affects the GCN5-related N-acetyltransferase domain); Pseudomonas aeruginosa [Sancho-Vaello 2008]
- W324X mutations that causes NAGS deficiency, neonatal onset of disease; Homo sapiens [Caldovic 2007]
- W484R (naturally occurring mutation of a turkish patient suffering hyperammonemia, reconstruction of the mutation by site-directed mutagenesis, mutant enzyme reduced activity compared to the wild-type enzyme); Homo sapiens [Schmidt 2005]
- W484R mutations that causes NAGS deficiency, neonatal onset of disease; Homo sapiens [Caldovic 2007]
- Y14A (mutation affects the putative arginine site); Pseudomonas aeruginosa [Sancho-Vaello 2008]
- Y19C (arginine feedback resistant mutant enzyme); Escherichia coli [Rajagopal 1998]
- Y397F (inactive); Maricaulis maris [Zhao 2013a]
- Y441F (site-directed mutagenesis, an active site mutant with reduced activity compared to the wild-type enzyme); Homo sapiens [Zhao 2013b]
- Y441F (the mutant shows reduced activity compared to the wild type enzyme); Homo sapiens [Zhao 2013b]
- Y485F (site-directed mutagenesis, an active site mutant with reduced activity compared to the wild-type enzyme); Homo sapiens [Zhao 2013b]
- Y485F (the mutant shows reduced activity compared to the wild type enzyme); Homo sapiens [Zhao 2013b]

Subunits:
- eight subunits of N-acetyltransferase domain form four molecular dimers in the crystal structure, overview; Xylella fastidiosa [Zhao 2015]
- enzyme possesses a carbamate kinase fold and an acyl-CoA N-acyltransferase fold; Mus musculus [Morizono 2004]
- the enzyme exists at equal amounts as dimer and tetramer, the monomer consists of 2 domains with the catalytic active site being located at the C-terminal domain; Mycobacterium tuberculosis [Errey 2005]
- x * 37200, SDS-PAGE; Corynebacterium glutamicum [Petri 2013]
- x * 37200, calculated from amino acid sequence; Corynebacterium glutamicum [Petri 2013]
- x * 40000, SDS-PAGE, x * 40322, calculated; Sus scrofa [Geng 2011]
- x * 73000, deduced from nucleotide sequence of the mature enzyme; Neurospora crassa [Yu 1996]
- dimer (2 * 21000, SDS-PAGE, 2 * 20978, mass spectrometry); Mycobacterium tuberculosis [Errey 2005]
- dimer (catalytic N-acetyltransferase domain); Homo sapiens [Zhao 2013b]
- dimer (isolated N-acetyltransferase domain of N-acetyl-L-glutamate synthase/kinase); Xylella fastidiosa [Zhao 2015]
- hexamer; Pseudomonas aeruginosa, Neisseria gonorrhoeae [Sancho-Vaello 2008, Shi 2008]
- hexamer (6 * 51700, SDS-PAGE, cross-linking studies with dimethylsuberimidate, in the maximally aggregated state the enzyme exists as a hexamer); Escherichia coli [Marvil 1977]
- hexamer (inactive T-state with L-arginine bound and active R-state complexed with CoA and L-glutamate); Neisseria gonorrhoeae [Min 2009]
- homodimer (x-ray crystallography); Xylella fastidiosa [Zhao 2015]
- homotetramer; Homo sapiens [Zhao 2013b]
- homotetramer 4 * 52000, catalytic domain, SDS-PAGE; Danio rerio [Caldovic 2014]
- homotetramer 4 * 52752, catalytic domain, calculated from amino acid sequence; Danio rerio [Caldovic 2014]
- homotetramer 4 * 55000, mature enzyme, SDS-PAGE; Danio rerio [Caldovic 2014]
- homotetramer 4 * 55498, mature enzyme, calculated from amino acid sequence; Danio rerio [Caldovic 2014]
- More pitax is an alpha/beta-fold protein with an overall structure of two regions of antiparallel beta-sheet, each flanked by alpha-helices; Pseudomonas aeruginosa [Davies 2008]
- tetramer (4 * 21000, SDS-PAGE, 4 * 20978, mass spectrometry); Mycobacterium tuberculosis [Errey 2005]
- tetramer (crystallization data); Homo sapiens, Maricaulis maris [Shi 2011]
- trimer (3 * 57000, SDS-PAGE); Rattus norvegicus [Powers-Lee 1985, Sonoda 1983]

Molecular weight:
- 160000 Da (gel filtration, sucrose density gradient centrifugation); Rattus norvegicus [Powers-Lee 1985, Sonoda 1983]
- 190000 Da (gel filtration); Homo sapiens [Powers-Lee 1985, Bachmann 1982, Shi 2015]
- 202400 Da (calculated from amino acid sequence); Homo sapiens [Zhao 2013b]
- 20978 Da (2 * 21000, SDS-PAGE, 2 * 20978, mass spectrometry); Mycobacterium tuberculosis [Errey 2005]
- 20978 Da (4 * 21000, SDS-PAGE, 4 * 20978, mass spectrometry); Mycobacterium tuberculosis [Errey 2005]
- 21000 Da (2 * 21000, SDS-PAGE, 2 * 20978, mass spectrometry); Mycobacterium tuberculosis [Errey 2005]
- 21000 Da (4 * 21000, SDS-PAGE, 4 * 20978, mass spectrometry); Mycobacterium tuberculosis [Errey 2005]
- 220100 Da (gel filtration); Homo sapiens [Zhao 2013b]
- 263000 Da (tetrameric structure in the presence and absence of L-arginine, gel fitlration and ultracentrifugation); Maricaulis maris [Haskins 2016]
- 277000 Da (tetramer-octamer equilibrium that shifts towards tetramers upon binding of L-arginine, gel fitlration and ultracentrifugation); Xanthomonas campestris [Haskins 2016]
- 30000-300000 Da (gel filtration, mixture of multiple forms); Rattus norvegicus [Shigesada 1978]
- 300000 Da (gel filtration); Mus musculus [Haskins 2016]
- 330000 Da (gel filtration); Neisseria gonorrhoeae [Min 2009]
- 37200 Da (x * 37200, SDS-PAGE); Corynebacterium glutamicum [Petri 2013]
- 37200 Da (x * 37200, calculated from amino acid sequence); Corynebacterium glutamicum [Petri 2013]
- 37400 Da (catalytic N-acetyltransferase domain, gel filtration); Xylella fastidiosa [Zhao 2015]
- 37400 Da (recombinant dimeric N-acetyltransferase domain, gel filtration); Xylella fastidiosa [Zhao 2015]
- 38800 Da (catalytic N-acetyltransferase domain, calculated from amino acid sequence); Xylella fastidiosa [Zhao 2015]
- 40000 Da (x * 40000, SDS-PAGE, x * 40322, calculated); Sus scrofa [Geng 2011]
- 40322 Da (x * 40000, SDS-PAGE, x * 40322, calculated); Sus scrofa [Geng 2011]
- 49070 Da (SDS-PAGE); Pseudomonas aeruginosa [Sancho-Vaello 2008]
- 51700 Da (6 * 51700, SDS-PAGE, cross-linking studies with dimethylsuberimidate, in the maximally aggregated state the enzyme exists as a hexamer); Escherichia coli [Marvil 1977]
- 52000 4 * 52000, catalytic domain, SDS-PAGE; Danio rerio [Caldovic 2014]
- 52752 4 * 52752, catalytic domain, calculated from amino acid sequence; Danio rerio [Caldovic 2014]
- 55000 4 * 55000, mature enzyme, SDS-PAGE; Danio rerio [Caldovic 2014]
- 55498 4 * 55498, mature enzyme, calculated from amino acid sequence; Danio rerio [Caldovic 2014]
- 57000 Da (3 * 57000, SDS-PAGE); Rattus norvegicus [Powers-Lee 1985, Sonoda 1983]
- 73000 Da (x * 73000, deduced from nucleotide sequence of the mature enzyme); Neurospora crassa [Yu 1996]

pH optimum:
- 10; Escherichia coli [Powers-Lee 1985, Marvil 1977]
- 8 (assay at); Saccharolobus solfataricus [Van de Casteele 1990]
- 8 (in the absence of arginine); Rattus norvegicus [Shigesada 1978]
- 8 (liver enzyme, in the absence of arginine); Rattus norvegicus [Powers-Lee 1985, Shigesada 1978]
- 8-8.5; Chlorella vulgaris [Morris 1975]
- 8.5; Rattus norvegicus [Powers-Lee 1985, Uchiyama 1981]
- 8.5 (assay at); Homo sapiens, Mus musculus, Neisseria gonorrhoeae, Xylella fastidiosa [Schmidt 2005, Morizono 2004, Shi 2008, Min 2009, Zhao 2015, Zhao 2013b]
- 8.5 (in the presence of arginine); Rattus norvegicus [Shigesada 1978]
- 8.5 (liver enzyme, in the presence of arginine); Homo sapiens [Powers-Lee 1985, Bachmann 1982]
- 8.8-9; Neurospora crassa [Hinde 1986]
- 9; Xanthomonas campestris [Qu 2007]

pH range:
- 8-9.5 (38% of maximal activity at pH 8.0., 25% of maximal activity at pH 9.5); Neurospora crassa [Hinde 1986]
- 8.5-10 (pH 8.5: about 65% of maximal activity, pH 10.0: about 80% of maximal activity); Xanthomonas campestris [Qu 2007]

Temperature optimum:
- 30 °C (assay at); Mus musculus, Homo sapiens, Neisseria gonorrhoeae, Xylella fastidiosa [Morizono 2004, Shi 2008, Min 2009, Zhao 2015, Zhao 2013b]
- 37 °C (assay at); Homo sapiens [Schmidt 2005]
- 70 °C (assay at); Saccharolobus solfataricus [Van de Casteele 1990]

Temperature range:
- specific activity decreases from 20°C to 35°C; Maricaulis maris [Haskins 2016]
- specific activity decreases from 30°C to 50°C. In the presence of L-arginine, specific activity increases 1.5fold between 30°C and 45°C; Mus musculus [Haskins 2016]
- specific activity increases from 20°C to 30°C; Xanthomonas campestris [Haskins 2016]
- 50 °C (decrease in specific activity above); Xanthomonas campestris [Haskins 2016]

pH stability:
- 7 (highest stability); Escherichia coli [Powers-Lee 1985, Marvil 1977]

Thermal stability:
- presence of L-arginine increases thermal stability; Maricaulis maris [Haskins 2016]
- 38 °C (strong decrease in activity after 5 min in the absence of arginine, presence of 1 mM arginine stabilizes); Rattus norvegicus [Wakabayashi 1991]
- 39.26 °C (melting temperature); Maricaulis maris [Haskins 2016]
- 44.55 °C (melting temperature, presence of 1 mM L-Arg); Maricaulis maris [Haskins 2016]
- 48.6 °C (melting temperature); Mus musculus [Haskins 2016]
- 49.63 °C (melting temperature, presence of 10 mM L-Arg); Maricaulis maris [Haskins 2016]
- 50.78 °C (melting temperature, presence of 1 mM L-Arg); Mus musculus [Haskins 2016]
- 52.96 °C (melting temperature, presence of 10 mM L-Arg); Mus musculus [Haskins 2016]
- 57.87 °C (melting temperature); Xanthomonas campestris [Haskins 2016]
- 60 °C (5 min, complete loss of activity); Rattus norvegicus [Uchiyama 1981]

Stability:
- glycerol stabilizes; Escherichia coli [Marvil 1977]
- L-arginine or N-acetyl-L-glutamate stabilizes the high molecular weight form of 300000 Da; Escherichia coli [Marvil 1977]
- Triton X-100 stabilizes; Rattus norvegicus [Sonoda 1983]
- Triton X-100, 0.1%, stabilizes liver enzyme; Rattus norvegicus [Powers-Lee 1985]
- use of silicone-treated glassware or plastic tubes, e.g. polyethylene, polycarbonate or polypropylene stabilizes the enzyme; Salmonella enterica subsp. enterica serovar Typhimurium, Escherichia coli, Homo sapiens, Rattus norvegicus, Pseudomonas aeruginosa [Powers-Lee 1985]

Storage:
- -20°C, stable for 2 months; Homo sapiens [Bachmann 1982]
- -80°C, 100 mM phosphate buffer, pH 7.5, 6 months, 50% loss of activity; Rattus norvegicus [Shigesada 1978]
- 4°C, 100 mM potassium phosphate buffer, pH 7.5, 24 h, 10% loss of activity; Rattus norvegicus [Shigesada 1978]

Crystal structure:
- catalytic N-acetyltransferase domain complexed with N-acetyl-L-glutamate, hanging drop vapor diffusion method, using 100 mM Bis-Tris, pH 6.5, 35% (w/v) PEG3350; Homo sapiens [Zhao 2013b]
- development of a structural model of human enzyme that is fully consistent with the functional effects of the 14 missense mutations that have been identified in N-acetylglutamate synthase-deficient patients; Homo sapiens [Shi 2011]
- enzyme bound to N-acetyl-L-glutamate, sitting drop vapor diffusion method, using 0.2 M Li2SO4, 0.1 M Tris pH 6.5, 25% (w/v) PEG 3350; Xylella fastidiosa [Zhao 2015]
- hanging drop method; Neisseria gonorrhoeae [Shi 2008, Min 2009]
- in complex with with AcCoA and L-glutamate. The overall structure adopts a classic fold of the GCN5-related N-acetyltransferase family, characterized by a V-shaped cleft and beta-bulge. Activity depends on dimerization to form a deep, vast pocket for L-glutamate binding. L-glutamate binds at a site far away from AcCoA. A one-step sequential mechanism is proposed for enzymatic catalysis; Mycobacterium tuberculosis [Yang 2017]
- N-acetyl-L-glutamate synthase/kinase in complex with L-arginine, sitting drop vapor diffusion method, using 100 mM sodium cacodylate trihydrate, pH 6.2, 25% (w/v) polypropylene glycol P400 and 200 mM magnesium chloride; Maricaulis maris [Zhao 2013a]
- purified recombinant catalytic N-acetyltransferase domain complexed with N-acetyl-L-glutamate, sitting drop vapour diffusion method, mixing of 0.002 ml of 20 mg/ml protein in 50 mM Tris-HCl, pH 7.4, 50 mM NaCl, 10% glycerol, 5 mM bmercaptoethanol, and 1 mM EDTA, 10 m CoA, and 10 mM N-acetyl-L-glutamate, with 0.002 ml of reservoir solution containing 100 mM Bis-Tris, pH 6.5, 35% PEG 3350, 18°C, X-ray diffraction structure determination and analysis at 2.1 A resolution, molecular replacement; Homo sapiens [Zhao 2013b]
- purified recombinant enzyme, hanging drop vapour diffusion method, mixing of 0.001 ml protein solution containing 13 mg/ml protein with 0.001 ml of reservoir solution containing 0.1 M Tris-HCl, pH 6.5, 1.6 M ammonium sulfate, and 0.1% w/v sodium azide, 18°C, 1-2 days, cryoprotection in 0.1 M Tris-HCl, pH 6.5, 1.6 M ammonium sulfate, 30% v/v glycerol and 0.1% w/v sodium azide, X-ray diffraction structure determination and analysis at 2.25 A resolution; Pseudomonas aeruginosa [Davies 2008]
- purified recombinant N-acetyltransferase domain of N-acetyl-L-glutamate synthase/kinase, with and without a His-tag, complexed with N-acetyl-L-glutamate, sitting-drop vapor-diffusion method, 0.002 ml of protein in 50 mM Tris-HCl, pH 7.4, 50 mM NaCl, 10% glycerol, 5 mM 2-mercaptoethanol, 1 mM EDTA, 10 mM CoA, and 10 mM N-acetyl-L-glutamate, is mixed with 0.2 M Li2SO4, 0.1 M Tris, pH 6.5, 25% PEG 3350 for the His-tagged enzyme, and with 0.2 M Li2SO4, 0.1 M Tris, pH 8.5, 25% PEG 3350 for the detagged enzyme, X-ray diffraction structure determination and analysis at 1.7 A and 1.4 A resolution, respectively; Xylella fastidiosa [Zhao 2015]
- sitting drop and hanging-drop vapor diffusion method, crystals belong to the hexagonal space group P6(2)22, with unit-cell parameters a = b = 134.60, c = 192.11 A, and diffract to about 3.0 A resolution; Xanthomonas campestris [Shi 2006]
- structures complexed with CoA and product bound N-acetylglutamine and the other complexed with acetyl-CoA and the inhibitor L-arginine at 2.3 and 3.0 A resolution, respectively. The ArgA protomer has a V cleft and a beta bulge. ArgA may also acetylate L-glutamine like L-glutamate. The active site is strongly inhibited by L-arginine resulting in a closed conformation of ArgA. Both L-arginine and N-acetylglutamine occupy the same active site; Mycobacterium tuberculosis [Das 2019]
- to 2.7 A resolution. Enzyme is a tetramer. Each subunit has an amino acid kinase domain, which is likely responsible for N-acetylglutamate kinase activity and has a putative arginine binding site, and an N-acetyltransferase domain that contains the putative N-acetylglutamate synthase active site. The angle of rotation between amino acid kinase and N-acetyltransferase domains varies among crystal forms and subunits within the tetramer. A rotation of 26° is sufficient to close the predicted AcCoA binding site, thus reducing enzymatic activity; Maricaulis maris [Shi 2011]

Cloning:
- cloned in Escherichia coli as a His-tagged fusion protein; Mus musculus, Escherichia coli, Arabidopsis thaliana, Xenopus laevis, Xanthomonas campestris, Danio rerio, Takifugu rubripes, Xenopus tropicalis, Maricaulis maris [Haskins 2008]
- cloning of N-acetylglutamate synthase gene argA and a mutant gene fbr-argA responsible for arginine feedback resistance; Escherichia coli [Rajagopal 1998]
- coexpression of N-acetylglutamate synthase gene ARG2 together with ARG5 and ARG6 coding for acetylglutamate kinase and acetylglutamyl-phosphate reductase in Saccharomyces cerevisiae; Saccharomyces cerevisiae [Abadjieva 2001]
- expressed in an Escherichia coli JM109 DELTAargA mutant; Corynebacterium glutamicum [Petri 2013]
- expressed in Escherichia coli BL21 AI cells; Homo sapiens [Dercksen 2014]
- expressed in Escherichia coli BL21(DE3) cells; Xylella fastidiosa, Maricaulis maris, Homo sapiens [Zhao 2015, Zhao 2013a, Zhao 2013b]
- expressed in Escherichia coli C41(DE3) cells; Danio rerio [Caldovic 2014]
- expression in Escherichia coli; Mus musculus, Xanthomonas campestris, Homo sapiens, Sus scrofa, Mycobacterium tuberculosis [Caldovic 2002, Shi 2006, Qu 2007, Caldovic 2006, Geng 2011, Das 2019]
- expression in Escherichia coli BL21; Pseudomonas aeruginosa, Neisseria gonorrhoeae [Sancho-Vaello 2008, Sancho-Vaello 2009, Shi 2008, Min 2009]
- gene cg3035, genomic organisation, gene cg3035 has an operon structure together with gene cg3034, expression of gene cg3035 complements an argA-deficient Escherichia coli mutant JM109 strain, recombinant overexpression in Corynebacterium glutamicum strain ATTC 13032; Corynebacterium glutamicum [Petri 2013]
- gene PA1377, cloning in Escherichia coli strain JM109, expression in Escherichia coli strain BL21(DE3); Pseudomonas aeruginosa [Davies 2008]
- gene Rv2747 or argA, expression of the His-tagged enzyme in Escherichia coli; Mycobacterium tuberculosis [Errey 2005]
- gene structure, His-tagged wild-type and mutant enzymes in enzyme-deficient Escherichia coli strain NK 5992; Homo sapiens [Schmidt 2005]
- mutent enzymes from patients with NAGS missense mutations are overexpressed in Escherichia coli NK5992. All mutated proteins show severe decrease in enzyme activity providing evidence for the disease-causing nature of the mutations; Homo sapiens [Schmidt 2005]
- overexpression of His-tagged enzyme in Escherichia coli strain BL21(DE3), functional complementation of an enzyme-deficient Escherichia coli strain argA-; Homo sapiens [Morizono 2004]
- overexpression of His-tagged enzyme in Escherichia coli strain BL21(DE3), functional complementation of an enzyme-deficient Escherichia coli strain argA-, overexpression of the preenzyme in insect cells via baculovirus infection system, 2 processed forms with different N-terminal truncations are produced; Mus musculus [Morizono 2004]
- phylogenetic analysis; Pseudomonas aeruginosa [Haskins 2008]
- recombinant expression of His-tagged enzyme in Escherichia coli strain BL21(DE3); Xylella fastidiosa [Zhao 2015]
- recombinant expression of His-tagged wild-type and mutant enzymes, and isolated catalytic N-acetyltransferase domain in Escherichia coli strain BL21(DE3); Homo sapiens [Zhao 2013b]
- transfection to Arabidopsis thaliana; Solanum lycopersicum [Kalamaki 2009]

Purification:
- ammonium sulfate, DEAE Biogel, Sephacryl S-200, aminoacetyl biogel A, affi-gel blue, sucrose gradient, isoelectric focusing; Rattus norvegicus [Powers-Lee 1985, Sonoda 1983]
- ammonium sulfate, hydroxyapatite; Rattus norvegicus [Uchiyama 1981]
- ammonium sulfate, hydroxyapatite, 10fold purification; Pseudomonas aeruginosa [Haas 1974]
- ammonium sulfate, hydroxyapatite, DEAE-cellulose, Sephacryl-300; Homo sapiens [Bachmann 1982]
- ammonium sulfate, hydroxyapatite, DEAE-cellulose, Sephadex G-100; Rattus norvegicus [Shigesada 1978]
- DEAE-cellulose, hydroxylapatite; Escherichia coli [Marvil 1977]
- gel filtration; Pseudomonas aeruginosa [Sancho-Vaello 2008]
- HisTrap nickel affinity column chromatography; Danio rerio [Caldovic 2014]
- HiTrap column chromatography; Xylella fastidiosa [Zhao 2015]
- nickel affinity and DEAE columns; Neisseria gonorrhoeae [Shi 2008, Min 2009]
- nickel affinity and Histrap column chromatography; Homo sapiens [Zhao 2013b]
- nickel affinity column chromatography and DEAE column chromatography; Maricaulis maris [Zhao 2013a]
- partial; Pseudomonas aeruginosa [Haas 1972]
- recombinant enzyme, Ni2+-affinity column; Mus musculus [Caldovic 2002]
- recombinant His-tagged enzyme from Escherichia coli by nickel affinity chromatography, ammonium sulfate fractionation, gel filtration, and ultrafiltration; Mycobacterium tuberculosis [Errey 2005]
- recombinant His-tagged enzyme from Escherichia coli strain BL21(DE3) by nickel affinity chromatography; Mus musculus, Homo sapiens [Morizono 2004]
- recombinant His-tagged enzyme from Escherichia coli strain BL21(DE3) by nickel affinity chromatography and cation exchange chromatography, the His-tag is cleaved by thrombin; Xylella fastidiosa [Zhao 2015]
- recombinant His-tagged wild-type and mutant enzymes from Escherichia coli strain BL21(DE3) by nickel affinity chromatography and cation exchange chromatography, the His-tag is ceaved by thrombin; Homo sapiens [Zhao 2013b]
- recombinant His-tagged wild-type enzyme by nickel affinity chromatography; Homo sapiens [Schmidt 2005]
- using Ni-NTA chromatography; Mus musculus, Escherichia coli, Arabidopsis thaliana, Xenopus laevis, Xanthomonas campestris, Danio rerio, Takifugu rubripes, Xenopus tropicalis, Maricaulis maris [Haskins 2008]

Application:
- N-acetylglutamate synthase is a molecular marker for evolution of tetrapods; Pseudomonas aeruginosa [Haskins 2008]
- analysis (due to the close phylogenetic relationship and similar biochemical properties of xanthomonad NAGS-K and mammalian NAGS the enzyme from Xanthomonas campestris could become a good model for mammalian NAGS in structural, biochemical and biophysical studies); Xanthomonas campestris [Qu 2007]
- analysis assay using UPLC-MS/MS in conjunction with stable isotope (N-acetylglutamic-2,3,3,4,4-d5 acid) dilution for the quantitative detection of N-acetylglutamate produced by NAGS; Homo sapiens [Dercksen 2016]
- medicine (a polar body-based preimplantation genetic diagnosis for N -acetylglutamate synthase deficiency using multiplex and fluorescent single-cell PCR is described); Homo sapiens [Altarescu 2008]
- medicine warly, accurate, and specific diagnosis of NAGS deficiency is critical since this condition can be successfully treated with N-carbamoylglutamate. Treatment with N-carbamoylglutamate should be initiated as soon as a patient is suspected of having NAGS deficiency. Molecular testing represents the most reliable method of diagnosis; Homo sapiens [Caldovic 2007]

References:
[Abadjieva 2001] Abadjieva, A.; Pauwels, K.; Hilven, P.; Crabeel, M. A new yeast metabolon involving at least the two first enzymes of arginine biosynthesis. Acetylglutamate synthase activity requires complex formation with acetylglutamate kinase (2001), J. Biol. Chem., 276, 42869-42880.
[Powers-Lee 1985] Powers-Lee, S.G. N-Acetylglutamate synthase (1985), Methods Enzymol., 113, 27-35.
[Shigesada 1978] Shigesada, K.; Tatibana, M. N-Acetylglutamate synthetase from rat-liver mitochondria. Partial purification and catalytic properties (1978), Eur. J. Biochem., 84, 285-291.
[Marvil 1977] Marvil, D.K.; Leisinger, T. N-Acetylglutamate synthase of Escherichia coli: purification, characterization, and molecular properties (1977), J. Biol. Chem., 252, 3295-3303.
[Hinde 1986] Hinde, R.W.; Jacobson, J.A.; Weiss, R.L.; Davis, R.H. N-Acetyl-L-glutamate synthase of Neurospora crassa. Characteristics, localization, regulation, and genetic control (1986), J. Biol. Chem., 261, 5848-5852.
[Uchiyama 1981] Uchiyama, C.; Mori, M.; Tatibana, M. Subcellular localization and properties of N-acetylglutamate synthase in rat small intestinal mucosa (1981), J. Biochem., 89, 1777-1786.
[Haas 1974] Haas, D.; Leisinger, T. Multiple control of N-acetylglutamate synthetase from Pseudomonas aeruginosa: synergistic inhibition by acetylglutamate and polyamines (1974), Biochem. Biophys. Res. Commun., 60, 42-47.
[Wakabayashi 1991] Wakabayashi, Y.; Iwashima, A.; Yamada, E.; Yamada, R. Enzymological evidence for the indispensability of small intestine in the synthesis of arginine from glutamate. II. N-acetylglutamate synthase (1991), Arch. Biochem. Biophys., 291, 9-14.
[Sonoda 1983] Sonoda, T.; Tatibana, M. Purification of N-acetyl-L-glutamate synthetase from rat liver mitochondria and substrate and activator specificity of the enzyme (1983), J. Biol. Chem., 258, 9839-9844.
[Bachmann 1982] Bachmann, C.; Krahenbuhl, S.; Colombo, J.P. Purification and properties of acetyl-CoA:L-glutamate N-acetyltransferase from human liver (1982), Biochem. J., 205, 123-127.
[Morris 1975] Morris, C.J.; Thompson, J.F. Acetyl coenzyme A-glutamate acetyltransferase and N2-acetylornithine-glutamate acetyltransferase of Chlorella (1975), Plant Physiol., 55, 960-967.
[Yu 1996] Yu, Y.G.; Turner, G.E.; Weiss, R.L. Acetylglutamate synthase from Neurospora crassa: structure and regulation of expression (1996), Mol. Microbiol., 22, 545-554.
[Rajagopal 1998] Rajagopal, B.S.; Deponte, J.; Tuchman, M.; Malamy, M.H. Use of inducible feedback-resistant N-acetylglutamate synthetase (argA) genes for enhanced arginine biosynthesis by genetically engineered Escherichia coli K-12 strains (1998), Appl. Environ. Microbiol., 64, 1805-1811.
[Caldovic 2002] Caldovic, L.; Morizono, H.; Yu, X.; Thompson, M.; Shi, D.; Gallegos, R.; Allewell, N.M.; Malamy, M.H.; Tuchman, M. Identification, cloning and expression of the mouse N-acetylglutamate synthase gene (2002), Biochem. J., 364, 825-831.
[Schmidt 2005] Schmidt, E.; Nuoffer, J.M.; Haberle, J.; Pauli, S.; Guffon, N.; Vianey-Saban, C.; Wermuth, B.; Koch, H.G. Identification of novel mutations of the human N-acetylglutamate synthase gene and their functional investigation by expression studies (2005), Biochim. Biophys. Acta, 1740, 54-59.
[Haas 1972] Haas, D.; Kurer, V.; Leisinger, T. N-acetylglutamate synthetase of Pseudomonas aeruginosa. An assay in vitro and feedback inhibition by arginine (1972), Eur. J. Biochem., 31, 290-295.
[Errey 2005] Errey, J.C.; Blanchard, J.S. Functional characterization of a novel ArgA from Mycobacterium tuberculosis (2005), J. Bacteriol., 187, 3039-3044.
[Morizono 2004] Morizono, H.; Caldovic, L.; Shi, D.; Tuchman, M. Mammalian N-acetylglutamate synthase (2004), Mol. Genet. Metab., 81 Suppl 1, S4-11.
[Shi 2006] Shi, D.; Caldovic, L.; Jin, Z.; Yu, X.; Qu, Q.; Roth, L.; Morizono, H.; Hathout, Y.; Allewell, N.M.; Tuchman, M. Expression, crystallization and preliminary crystallographic studies of a novel bifunctional N-acetylglutamate synthase/kinase from Xanthomonas campestris homologous to vertebrate N-acetylglutamate synthase (2006), Acta Crystallogr. Sect. F, F62, 1218-1222.
[Qu 2007] Qu, Q.; Morizono, H.; Shi, D.; Tuchman, M.; Caldovic, L. A novel bifunctional N-acetylglutamate synthase-kinase from Xanthomonas campestris that is closely related to mammalian N-acetylglutamate synthase (2007), BMC Biochem., 8, 4.
[Caldovic 2007] Caldovic, L.; Morizono, H.; Tuchman, M. Mutations and polymorphisms in the human N-acetylglutamate synthase (NAGS) Gene (2007), Hum. Mutat., 28, 754-759.
[Caldovic 2006] Caldovic, L.; Lopez, G.Y.; Haskins, N.; Panglao, M.; Shi, D.; Morizono, H.; Tuchman, M. Biochemical properties of recombinant human and mouse N-acetylglutamate synthase (2006), Mol. Genet. Metab., 87, 226-232.
[Haskins 2008] Haskins, N.; Panglao, M.; Qu, Q.; Majumdar, H.; Cabrera-Luque, J.; Morizono, H.; Tuchman, M.; Caldovic, L. Inversion of allosteric effect of arginine on N-acetylglutamate synthase, a molecular marker for evolution of tetrapods (2008), BMC Biochem., 9, 24.
[Altarescu 2008] Altarescu, G.; Brooks, B.; Eldar-Geva, T.; Margalioth, E.J.; Singer, A.; Levy-Lahad, E.; Renbaum, P. Polar Body-Based Preimplantation Genetic Diagnosis for N-Acetylglutamate Synthase Deficiency (2008), Fetal. Diagn. Ther., 24, 170-176.
[Davies 2008] Davies, A.M.; Tata, R.; Chauviac, F.X.; Sutton, B.J.; Brown, P.R. Structure of a putative acetyltransferase (PA1377) from Pseudomonas aeruginosa (2008), Acta Crystallogr. Sect. F, 64, 338-342.
[Sancho-Vaello 2008] Sancho-Vaello, E.; Fernandez-Murga, M.L.; Rubio, V. Site-directed mutagenesis studies of acetylglutamate synthase delineate the site for the arginine inhibitor (2008), FEBS Lett., 582, 1081-1086.
[Sancho-Vaello 2009] Sancho-Vaello, E.; Fernandez-Murga, M.L.; Rubio, V. Mechanism of arginine regulation of acetylglutamate synthase, the first enzyme of arginine synthesis (2009), FEBS Lett., 583, 202-206.
[Shi 2008] Shi, D.; Sagar, V.; Jin, Z.; Yu, X.; Caldovic, L.; Morizono, H.; Allewell, N.M.; Tuchman, M. The crystal structure of N-acetyl-L-glutamate synthase from Neisseria gonorrhoeae provides insights into mechanisms of catalysis and regulation (2008), J. Biol. Chem., 283, 7176-7184.
[Min 2009] Min, L.; Jin, Z.; Caldovic, L.; Morizono, H.; Allewell, N.M.; Tuchman, M.; Shi, D. Mechanism of allosteric inhibition of N-acetyl-L-glutamate synthase by L-arginine (2009), J. Biol. Chem., 284, 4873-4880.
[Kalamaki 2009] Kalamaki, M.S.; Alexandrou, D.; Lazari, D.; Merkouropoulos, G.; Fotopoulos, V.; Pateraki, I.; Aggelis, A.; Carrillo-Lopez, A.; Rubio-Cabetas, M.J.; Kanellis, A.K. Over-expression of a tomato N-acetyl-L-glutamate synthase gene (SlNAGS1) in Arabidopsis thaliana results in high ornithine levels and increased tolerance in salt and drought stresses (2009), J. Exp. Bot., 60, 1859-1871.
[Geng 2011] Geng, M.; Li, T.; Kong, X.; Song, X.; Chu, W.; Huang, R.; Yin, Y.; Wu, G. Reduced expression of intestinal N-acetylglutamate synthase in suckling piglets: a novel molecular mechanism for arginine as a nutritionally essential amino acid for neonates (2011), Amino Acids, 40, 1513-1522.
[Shi 2011] Shi, D.; Li, Y.; Cabrera-Luque, J.; Jin, Z.; Yu, X.; Zhao, G.; Haskins, N.; Allewell, N.M.; Tuchman, M. A novel N-acetylglutamate synthase architecture revealed by the crystal structure of the bifunctional enzyme from Maricaulis maris (2011), PLoS ONE, 6, e28825.
[Van de Casteele 1990] Van de Casteele, M.; Demarez, M.; Legrain, C.; Glansdorff, N.; Pierard, A. Pathways of arginine biosynthesis in extreme thermophilic archaeo- and eubacteria (1990), J. Gen. Microbiol., 136, 1177-1183.
[Zhao 2015] Zhao, G.; Jin, Z.; Allewell, N.M.; Tuchman, M.; Shi, D. Structures of the N-acetyltransferase domain of Xylella fastidiosa N-acetyl-L-glutamate synthase/kinase with and without a His tag bound to N-acetyl-L-glutamate (2015), Acta Crystallogr. Sect. F, 71, 86-95.
[Zhao 2013a] Zhao, G.; Haskins, N.; Jin, Z.; M Allewell, N.; Tuchman, M.; Shi, D. Structure of N-acetyl-L-glutamate synthase/kinase from Maricaulis maris with the allosteric inhibitor L-arginine bound (2013), Biochem. Biophys. Res. Commun., 437, 585-590.
[Dercksen 2014] Dercksen, M.; IJlst, L.; Duran, M.; Mienie, L.J.; van Cruchten, A.; van der Westhuizen, F.H.; Wanders, R.J. Inhibition of N-acetylglutamate synthase by various monocarboxylic and dicarboxylic short-chain coenzyme A esters and the production of alternative glutamate esters (2014), Biochim. Biophys. Acta, 1842, 2510-2516.
[Petri 2013] Petri, K.; Walter, F.; Persicke, M.; Rueckert, C.; Kalinowski, J. A novel type of N-acetylglutamate synthase is involved in the first step of arginine biosynthesis in Corynebacterium glutamicum (2013), BMC Genomics, 14, 713.
[Shi 2015] Shi, D.; Allewell, N.M.; Tuchman, M. The N-acetylglutamate synthase family: structures, function and mechanisms (2015), Int. J. Mol. Sci., 16, 13004-13022.
[Zhao 2013b] Zhao, G.; Jin, Z.; Allewell, N.M.; Tuchman, M.; Shi, D. Crystal structure of the N-acetyltransferase domain of human N-acetyl-L-glutamate synthase in complex with N-acetyl-L-glutamate provides insights into its catalytic and regulatory mechanisms (2013), PLoS ONE, 8, e70369.
[Caldovic 2014] Caldovic, L.; Haskins, N.; Mumo, A.; Majumdar, H.; Pinter, M.; Tuchman, M.; Krufka, A. Expression pattern and biochemical properties of zebrafish N-acetylglutamate synthase (2014), PLoS ONE, 9, e85597.
[Yang 2017] Yang, X.; Wu, L.; Ran, Y.; Xu, A.; Zhang, B.; Yang, X.; Zhang, R.; Rao, Z.; Li, J. Crystal structure of L-glutamate N-acetyltransferase ArgA from Mycobacterium tuberculosis (2017), Biochim. Biophys. Acta, 1865, 1800-1807 .
[Das 2019] Das, U.; Singh, E.; Dharavath, S.; Tiruttani Subhramanyam, U.K.; Pal, R.K.; Vijayan, R.; Menon, S.; Kumar, S.; Gourinath, S.; Srinivasan, A. Structural insights into the substrate binding mechanism of novel ArgA from Mycobacterium tuberculosis (2019), Int. J. Biol. Macromol., 125, 970-978 .
[Dercksen 2016] Dercksen, M.; Duran, M.; IJlst, L.; Kulik, W.; Ruiter, J.P.; van Cruchten, A.; Tuchman, M.; Wanders, R.J. A novel UPLC-MS/MS based method to determine the activity of N-acetylglutamate synthase in liver tissue (2016), Mol. Genet. Metab., 119, 307-310 .
[Haskins 2016] Haskins, N.; Mumo, A.; Brown, P.H.; Tuchman, M.; Morizono, H.; Caldovic, L. Effect of arginine on oligomerization and stability of N-acetylglutamate synthase (2016), Sci. Rep., 6, 38711 .